Reaction: H2O + N1-(5-Phospho-alpha-D-ribosyl)-5,6-dimethylbenzimidazole <-> Phosphate + alpha-Ribazole (SABIO-RK)